Matr3: innate immunity interactions
Curated in InnateDB. Organism: Mus musculus.

Eed interacts with Matr3 (physical association). coimmunoprecipitation, stem cell, embryo, PMID 24457600; affinity chromatography technology, PMID 24457600
Stat4 interacts with Matr3 (transcriptional regulation; Matr3 dna). chromatin immunoprecipitation array, CD4-positive helper T cell, PMID 19710469